Compound: Cutin monomer
KEGG compound C07300

Reactions:
  Cutin + H2O <=> Cutin monomer (R05793, EC 3.1.1.74)
